Phenylglyoxal
Homo sapiens, Comparative Toxicogenomics Database, MeSH D010658

Phenylglyoxal results in decreased activity of protein:
- FUT8 (PMID 12770769)

Interactions in context:
- AKR1A1 protein results in increased reduction of Phenylglyoxal (PMID 10510318)
- AKR1B1 protein results in increased reduction of Phenylglyoxal (PMID 10510318)
- DHRS11 protein results in increased reduction of Phenylglyoxal (PMID 30926317)
- Fucose analog inhibits the reaction [Phenylglyoxal results in decreased activity of FUT8 protein] (PMID 12770769)
- Guanosine Diphosphate inhibits the reaction [Phenylglyoxal results in decreased activity of FUT8 protein] (PMID 12770769)
